Reaction: tetracosanoyl-CoA + O2 = (2E)-tetracosenoyl-CoA + H2O2
Mass and charge balanced.
Compounds:
- tetracosanoyl-CoA (MNXM1104012; chebi:65052), C45H78N7O17P3S, charge -4, SMILES CCCCCCCCCCCCCCCCCCCCCCCC(=O)SCCNC(=O)CCNC(=O)[C@H](O)C(C)(C)COP(=O)([O-])OP(=O)([O-])OC[C@H]1O[C@@H](N2C=NC3=C2N=CN=C3N)[C@H](O)[C@@H]1OP(=O)([O-])[O-]
- O2 (MNXM735438; chebi:15379), O2, charge 0, SMILES O=O
- (2E)-tetracosenoyl-CoA (MNXM165192; chebi:74693), C45H76N7O17P3S, charge -4, SMILES CCCCCCCCCCCCCCCCCCCCC/C=C/C(=O)SCCNC(=O)CCNC(=O)[C@H](O)C(C)(C)COP(=O)([O-])OP(=O)([O-])OC[C@H]1O[C@@H](N2C=NC3=C2N=CN=C3N)[C@H](O)[C@@H]1OP(=O)([O-])[O-]
- H2O2 (MNXM732620; chebi:16240), H2O2, charge 0, SMILES [H]OO[H]

The same reaction in each source database:
- BiGG: Hydrogen peroxide + Trans-tetracos-2-enoyl-CoA = O2 O2 + Tetracosanoyl CoA   n C240CoA  C45H78N7O17P3S
- Rhea: tetracosanoyl-CoA + O2 = (2E)-tetracosenoyl-CoA + H2O2
- ModelSEED: O2 + Lignoceroyl-CoA = H2O2 + (2E)-lignocerenoyl-CoA
- VMH: tetracosanoyl-CoA  (n-C24:0CoA) + O2 => Hydrogen peroxide + trans-tetracos-2-enoyl-CoA

Names: Acyl Coenzyme A Oxidase; acyl-CoA oxidase; ACYL-COA-OXIDASE-RXN.c.metaexp.CPD-10280_CPD-14282; acyl coenzyme A oxidase; acyl-CoA:oxygen 2-oxidoreductase; fatty acyl-CoA oxidase; fatty acyl-coenzyme A oxidase; ACYL-COA-OXIDASE-RXN.x.metaexp.CPD-10280_CPD-14282
EC numbers: 1.3.3.6 (acyl-CoA oxidase)
Source identifiers: BiGG HMR_3062, Rhea 40319, ModelSEED rxn35687, ModelSEED rxn35695, VMH HMR_3062
MetaNetX MNXR158612
